TRNA-queuosine biosynthesis in Rickettsia bellii (strain OSU 85-389)

Class: tRNA modification

Member: S-adenosylmethionine:tRNA ribosyltransferase-isomerase, gene queA (A1I_02360), UniProt A8GVG9, EC 2.4.99.17
  7-aminomethyl-7-carbaguanosine(34) in tRNA + S-adenosyl-L-methionine = epoxyqueuosine(34) in tRNA + adenine + L-methionine + 2 H(+) [RHEA:32155]
  Location: Cytoplasm
  Evidence for the pathway: by sequence model
Member: NADPH-dependent 7-cyano-7-deazaguanine reductase, gene queF (A1I_00395), UniProt A8GUI9, EC 1.7.1.13
  7-aminomethyl-7-carbaguanine + 2 NADP(+) = 7-cyano-7-carbaguanine + 2 NADPH + 3 H(+) [RHEA:13409]
  Location: Cytoplasm
  Function: Catalyzes the NADPH-dependent reduction of 7-cyano-7-deazaguanine (preQ0) to 7-aminomethyl-7-deazaguanine (preQ1).
  Evidence for the pathway: by sequence model
Member: Queuine tRNA-ribosyltransferase, gene tgt (A1I_00995), UniProt A8GUA5, EC 2.4.2.29
  7-aminomethyl-7-carbaguanine + guanosine(34) in tRNA = 7-aminomethyl-7-carbaguanosine(34) in tRNA + guanine [RHEA:24104]
  Cofactors: Zn(2+)
  Function: Catalyzes the base-exchange of a guanine (G) residue with the queuine precursor 7-aminomethyl-7-deazaguanine (PreQ1) at position 34 (anticodon wobble position) in tRNAs with GU(N) anticodons (tRNA-Asp, -Asn, -His and -Tyr). Catalysis occurs through a double-displacement mechanism. The nucleophile active site attacks the C1' of nucleotide 34 to detach the guanine base from the RNA, forming a covalent enzyme-RNA intermediate. The proton acceptor active site deprotonates the incoming PreQ1, allowing a nucleophilic attack on the C1' of the ribose to form the product. After dissociation, two additional enzymatic reactions on the tRNA convert PreQ1 to queuine (Q), resulting in the hypermodified nucleoside queuosine (7-(((4,5-cis-dihydroxy-2-cyclopenten-1-yl)amino)methyl)-7-deazaguanosine).
  Evidence for the pathway: by sequence model
